ionostatin biosynthetic gene cluster from Streptomyces sp. (MIBiG BGC0002446)

Organism: Streptomyces sp. (NCBI taxon 1931)
Biosynthetic class: PKS
Locus: MT571494.1, positions 1-101096
Annotation: completeness unknown, quality questionable.

Compounds
- ionostatin: SMILES C[C@H](C[C@H](C)C(=O)O)C[C@@H](C)C[C@H](C)C(=O)C=C(O)[C@H](C)C[C@H](C)C/C=C/[C@@H](C)[C@@H](O)[C@@H](C)[C@@H](O)C[C@@H]1CC[C@@](C)([C@@H]2CC[C@H]([C@@H](C)O)O2)O1; database ids npatlas:NPA032994

Genes, in cluster order
- ionAVIII (QNN81292.1; 260 aa, + strand): IonAVIII. predicted role: biosynthetic, additional; domain order Thioesterase; EC 3.1.2.2
- ionRI (QNN81293.1; 954 aa, - strand): IonRI. predicted role: regulatory; EC 2.7.11.1
- ionCI (QNN81294.1; 448 aa, + strand): IonCI. predicted role: biosynthetic, additional; EC 1.14.13.-
- ionBII (QNN81295.1; 130 aa, - strand): IonBII. EC 5.3.3.1
- ionBI (QNN81296.1; 145 aa, - strand): IonBI. EC 5.3.3.1
- ionAI (QNN81297.1; 11944 aa, + strand): IonAI. predicted role: biosynthetic; domain order PKS_KS(Hybrid-KS) - PKS_AT - PKS_PP - PKS_KS(Modular-KS) - PKS_AT - PKS_DH - PKS_KR - PKS_PP - PKS_KS(Modular-KS) - PKS_AT - PKS_DH - PKS_ER - PKS_KR - PKS_PP - PKS_KS(Modular-KS) - PKS_AT - PKS_DH - PKS_KR - PKS_PP - PKS_KS(Modular-KS) - PKS_AT - PKS_DH - PKS_ER - PKS_KR - ACP - PKS_KS(Modular-KS) - PKS_AT - PKS_KR - ACP - PKS_KS(Modular-KS) - PKS_AT - PKS_KR - PKS_PP - PKS_Docking_Cterm
- ionAII (QNN81298.1; 1667 aa, + strand): IonAII. predicted role: biosynthetic; domain order PKS_Docking_Nterm - PKS_KS(Modular-KS) - PKS_AT - PKS_KR - PKS_PP - PKS_Docking_Cterm
- ionAIII (QNN81299.1; 1910 aa, + strand): IonAIII. predicted role: biosynthetic; domain order PKS_Docking_Nterm - PKS_KS(Modular-KS) - PKS_AT - PKS_DH - PKS_KR - ACP - PKS_Docking_Cterm
- ionAIV (QNN81300.1; 4287 aa, + strand): IonAIV. predicted role: biosynthetic; domain order PKS_Docking_Nterm - PKS_KS(Modular-KS) - PKS_AT - PKS_DH - PKS_ER - PKS_KR - ACP - PKS_KS(Modular-KS) - PKS_AT - PKS_DH - PKS_ER - PKS_KR - PKS_PP - PKS_Docking_Cterm
- ionAV (QNN81301.1; 3017 aa, + strand): IonAV. predicted role: biosynthetic; domain order PKS_KS(Modular-KS) - PKS_AT - PKS_KR - ACP - PKS_KS(Modular-KS) - PKS_AT - PKS_DH - ACP - PKS_Docking_Cterm
- ionAVI (QNN81302.1; 4299 aa, + strand): IonAVI. predicted role: biosynthetic; domain order PKS_Docking_Nterm - PKS_KS(Modular-KS) - PKS_AT - PKS_DH - PKS_ER - PKS_KR - ACP - PKS_KS(Modular-KS) - PKS_AT - PKS_DH - PKS_ER - PKS_KR - ACP - PKS_Docking_Cterm
- ionAVII (QNN81303.1; 2425 aa, + strand): IonAVII. predicted role: biosynthetic; domain order PKS_Docking_Nterm - PKS_KS(Modular-KS) - PKS_AT - PKS_DH - PKS_ER - PKS_KR - PKS_PP - Thioesterase
- ionCII (QNN81304.1; 308 aa, + strand): IonCII. predicted role: biosynthetic, additional; domain order PKS_KR; EC 1.1.-.-
- ionTI (QNN81305.1; 535 aa, - strand): IonTI. EC 7.6.2.-
- ionTII (QNN81306.1; 303 aa, - strand): IonTII. predicted role: transport; EC 7.-.-.-
- ionRII (QNN81307.1; 131 aa, + strand): IonRII

References: PMID 32852937